Organism: Homo sapiens

Subunits
Caspase-8 (CASP8, UniProt Q14790), EC 3.4.22.61. Most upstream protease of the activation cascade of caspases responsible for the TNFRSF6/FAS mediated and TNFRSF1A induced cell death. Binding to the adapter molecule FADD recruits it to either receptor. The resulting aggregate called death-inducing signaling complex (DISC) performs CASP8 proteolytic activation. The active dimeric enzyme is then liberated from the DISC and free to activate downstream apoptotic proteases. Proteolytic fragments of the N-terminal propeptide (termed CAP3, CAP5 and CAP6) are likely retained in the DISC. Cleaves and activates CASP3, CASP4, CASP6, CASP7, CASP9 and CASP10. May participate in the GZMB apoptotic pathways. Cleaves ADPRT. Hydrolyzes the small-molecule substrate, Ac-Asp-Glu-Val-Asp-|-AMC. Likely target for the cowpox virus CRMA death inhibitory protein. Isoform 5, isoform 6, isoform 7 and isoform 8 lack the catalytic site and may interfere with the pro-apoptotic activity of the complex.
CASP8 and FADD-like apoptosis regulator (CFLAR, UniProt O15519). Apoptosis regulator protein which may function as a crucial link between cell survival and cell death pathways in mammalian cells. Acts as an inhibitor of TNFRSF6 mediated apoptosis. A proteolytic fragment (p43) is likely retained in the death-inducing signaling complex (DISC) thereby blocking further recruitment and processing of caspase-8 at the complex. Full length and shorter isoforms have been shown either to induce apoptosis or to reduce TNFRSF-triggered apoptosis. Lacks enzymatic (caspase) activity.
FAS-associated death domain protein (FADD, UniProt Q13158). Apoptotic adaptor molecule that recruits caspase-8 or caspase-10 to the activated Fas (CD95) or TNFR-1 receptors. The resulting aggregate called the death-inducing signaling complex (DISC) performs caspase-8 proteolytic activation. Active caspase-8 initiates the subsequent cascade of caspases mediating apoptosis. Involved in interferon-mediated antiviral immune response, playing a role in the positive regulation of interferon signaling.

Enzyme or complex: Death induced signaling complex II (FADD, CASP8, CFLAR), cytosolic, CD95L induced